Pathway: Carotenoid biosynthesis
Organism: Corynebacterium glutamicum (Brevibacterium saccharolyticum)

Class: Carotenoid biosynthesis

Member: Lycopene elongase/hydratase, gene crtEb, UniProt Q93QX2, EC 2.5.1.149
  all-trans-lycopene + dimethylallyl diphosphate + A + H2O = nonaflavuxanthin + AH2 + diphosphate [RHEA:56124] PMID:11432736
  nonaflavuxanthin + dimethylallyl diphosphate + A + H2O = flavuxanthin + AH2 + diphosphate [RHEA:56128] PMID:11432736
  Location: Cell membrane; Multi-pass membrane protein
  Function: Catalyzes the elongation of the C(40) carotenoid all-trans-lycopene to the acyclic C(50) carotenoid flavuxanthin during decaprenoxanthin biosynthesis (PubMed:11432736). Acts as a bifunctional enzyme that catalyzes the elongation of lycopene by attaching a C(5) isoprene unit at C-2, as well as the hydroxylation of the new isoprene unit (Probable). The enzyme acts at both ends of the substrate, forming the C(50) carotenoid flavuxanthin via the C(45) intermediate nonaflavuxanthin (PubMed:11432736).
  Evidence for the pathway: experimental (PMID:11432736)
